Organism: Homo sapiens

Regulation collected from pathway and interaction resources:
- CDX2 (Homeobox protein CDX-2) induces transcription of [this gene product] [ExTRI, NTNU.Curated; PMID 23313509]
- CEBPA (CCAAT/enhancer-binding protein alpha) induces transcription of [this gene product] [ExTRI, NTNU.Curated, PAZAR, DoRothEA confidence D; PMID 23313509]
- KLF4 (Krueppel-like factor 4) induces transcription of [this gene product] [NTNU.Curated; PMID 23313509]
- NRF1 (Nuclear respiratory factor 1) induces transcription of [this gene product] [ExTRI, SIGNOR, TRRUST, DoRothEA confidence D; PMID 20724482]
- Small molecules without a cited paper, each acts on [this gene product]: 126941, 135410875 [CancerDrugsDB]

Intercellular roles and location: cell surface, intracellular, plasma membrane, plasma membrane transmembrane, receptor, transmembrane, transporter

Target: SLC46A1
Identifier: Q96NT5
Protein name: Proton-coupled folate transporter